RHEA:79639: a ganglioside GD2 + acetyl-CoA = a ganglioside Ac-O-7-GD2 + CoA

Left side:
- a ganglioside GD2 [N-acetyl-β-D-galactosaminyl-(1→4)-[α-N-acetylneuraminyl-(2→8)-α-N-acetylneuraminyl-(2→3)]-β-D-galactosyl-(1→4)-β-D-glucosyl-(1↔1)-ceramide(2−)]: CHEBI:79220; formula C46H72N4O34R2, charge -2; SMILES *C(=O)N[C@@H](CO[C@@H]1O[C@H](CO)[C@@H](O[C@@H]2O[C@H](CO)[C@H](O[C@@H]3O[C@H](CO)[C@H](O)[C@H](O)[C@H]3NC(C)=O)[C@H](O[C@]3(C(=O)[O-])C[C@H](O)[C@@H](NC(C)=O)[C@H]([C@H](O)[C@@H](CO)O[C@]4(C(=O)[O-])C[C@H](O)[C@@H](NC(C)=O)[C@H]([C@H](O)[C@H](O)CO)O4)O3)[C@H]2O)[C@H](O)[C@H]1O)[C@@H](*)O
- acetyl-CoA [acetyl-CoA(4−)]: CHEBI:57288; formula C23H34N7O17P3S, charge -4; SMILES CC(=O)SCCNC(=O)CCNC(=O)[C@H](O)C(C)(C)COP(=O)([O-])OP(=O)([O-])OC[C@H]1O[C@@H](n2cnc3c(N)ncnc32)[C@H](O)[C@@H]1OP(=O)([O-])[O-]
Right side:
- a ganglioside Ac-O-7-GD2 [N-acetyl-β-D-galactosaminyl-(1→4)-[α-N-acetyl-7-O-acetylneuraminosyl-(2→8)-α-N-acetylneuraminosyl-(2→3)]-β-D-galactosyl-(1→4)-β-D-glucosyl-(1↔1)-ceramide(2−)]: CHEBI:230515; formula C48H74N4O35R2, charge -2; SMILES [1*][C@@H](O)[C@H](CO[C@@H]1O[C@H](CO)[C@@H](O[C@@H]2O[C@H](CO)[C@H](O[C@@H]3O[C@H](CO)[C@H](O)[C@H](O)[C@H]3NC(C)=O)[C@H](O[C@]3(C(=O)[O-])C[C@H](O)[C@@H](NC(C)=O)[C@H]([C@H](O)[C@@H](CO)O[C@]4(C(=O)[O-])C[C@H](O)[C@@H](NC(C)=O)[C@H]([C@H](OC(C)=O)[C@H](O)CO)O4)O3)[C@H]2O)[C@H](O)[C@H]1O)NC([2*])=O
- CoA [coenzyme A(4−)]: CHEBI:57287; formula C21H32N7O16P3S, charge -4; SMILES CC(C)(COP(=O)([O-])OP(=O)([O-])OC[C@H]1O[C@@H](n2cnc3c(N)ncnc32)[C@H](O)[C@@H]1OP(=O)([O-])[O-])[C@@H](O)C(=O)NCCC(=O)NCCS
Reaction SMILES (left to right): *C(=O)N[C@@H](CO[C@@H]1O[C@H](CO)[C@@H](O[C@@H]2O[C@H](CO)[C@H](O[C@@H]3O[C@H](CO)[C@H](O)[C@H](O)[C@H]3NC(C)=O)[C@H](O[C@]3(C(=O)[O-])C[C@H](O)[C@@H](NC(C)=O)[C@]([H])([C@H](O)[C@@H](CO)O[C@]4(C(=O)[O-])C[C@H](O)[C@@H](NC(C)=O)[C@]([H])([C@H](O)[C@H](O)CO)O4)O3)[C@H]2O)[C@H](O)[C@H]1O)[C@@H](*)O.CC(=O)SCCNC(=O)CCNC(=O)[C@H](O)C(C)(C)COP(=O)([O-])OP(=O)([O-])OC[C@H]1O[C@@H](N2C=NC3=C2N=CN=C3N)[C@H](O)[C@@H]1OP(=O)([O-])[O-]>>[1*][C@@H](O)[C@H](CO[C@@H]1O[C@H](CO)[C@@H](O[C@@H]2O[C@H](CO)[C@H](O[C@@H]3O[C@H](CO)[C@H](O)[C@H](O)[C@H]3NC(C)=O)[C@H](O[C@]3(C(=O)[O-])C[C@H](O)[C@@H](NC(C)=O)[C@]([H])([C@H](O)[C@@H](CO)O[C@]4(C(=O)[O-])C[C@H](O)[C@@H](NC(C)=O)[C@]([H])([C@H](OC(C)=O)[C@H](O)CO)O4)O3)[C@H]2O)[C@H](O)[C@H]1O)NC([2*])=O.CC(C)(COP(=O)([O-])OP(=O)([O-])OC[C@H]1O[C@@H](N2C=NC3=C2N=CN=C3N)[C@H](O)[C@@H]1OP(=O)([O-])[O-])[C@@H](O)C(=O)NCCC(=O)NCCS
Status: preliminary, chemically balanced.
Comment: Based on the sialo acetyltransferase catalytic activity of enzymes such as CASD-1 (Q96PB1) we infer this reaction takes place
General form of 1 reaction(s):
- a ganglioside GD2 (d18:1(4E)) + acetyl-CoA = a ganglioside Ac-O-7-GD2(d18:1(4E)) + CoA (RHEA:79711)

Literature: PMID:34208013, PMID:37238697
